3-hydroxy-15-dihydrolubimin (cpd24537) in ModelSEED biochemistry

formula C15H26O3, charge 0, mass 254.0; SMILES C=C(C)[C@@H]1CC[C@@]2(C1)[C@@H](CO)C[C@@H](O)[C@H](O)[C@H]2C; InChIKey NPIIWZCGVADPIE-OJVARPOJSA-N

MetaCyc CPD-4746

Consumed in:
- 3-hydroxy-15-dihydrolubimin => 2 H+ + 3-hydroxylubimin (rxn24020)
- Acceptor + 3-hydroxy-15-dihydrolubimin <=> 3-hydroxylubimin + Donor-H2 (rxn46702)